tricetin
Homo sapiens, Comparative Toxicogenomics Database, MeSH C469689

Tricetin results in increased expression of mRNA:
- AJAP1, ANGPTL4, ASNS, BMP2, CHAC1, ENTREP1, H2BC21, INPP5D, KRTAP2-1, LINC01569, PLCH2, PMAIP1, PTX3, SEC14L1P1, SPRY4, TNFAIP3, TP53I3, TRIB2 (PMID 38654487)
- HMOX1, KEAP1, NFE2L2 (PMID 31176653)

Tricetin results in decreased expression of mRNA:
- ANGPTL7, BMP6, CEMIP, CYP1A1, CYP24A1, DIO2, EDN2, GASK1B, GPC5, ITGA4, KRT13, LINC00842, NREP, PEG10, POLA1, PPL, PTGIS, SEMA5A, STARD4-AS1 (PMID 38654487)
- MMP9 (PMID 27860196)
- NQO1 (PMID 31176653)

Tricetin results in decreased expression of protein:
- BMP6 (PMID 38654487)
- MMP9 (PMID 27860196)

Tricetin results in increased expression of protein:
- HMOX1, KEAP1 (PMID 31176653)

Tricetin results in decreased activity of protein:
- PARP1 (PMID 17884996)

Interactions in context:
- tricetin inhibits the reaction [Oxidopamine results in increased expression of BAX mRNA] (PMID 31176653)
- tricetin inhibits the reaction [Oxidopamine results in increased expression of BAX protein] (PMID 31176653)
- tricetin inhibits the reaction [Oxidopamine results in decreased expression of BCL2 mRNA] (PMID 31176653)
- tricetin inhibits the reaction [Oxidopamine results in decreased expression of BCL2 protein] (PMID 31176653)
- SB 203580 promotes the reaction [tricetin results in decreased expression of BMP6 protein] (PMID 38654487)
- tricetin inhibits the reaction [Oxidopamine results in increased expression of and results in increased activity of CASP3 protein] (PMID 31176653)
- tricetin inhibits the reaction [Lipopolysaccharides results in increased secretion of CXCL8 protein] (PMID 17884996)
- tricetin inhibits the reaction [Oxidopamine results in increased phosphorylation of MAPK8 protein] (PMID 31176653)
- tricetin inhibits the reaction [Tetradecanoylphorbol Acetate results in increased activity of MMP9 protein] (PMID 28731287)
- tricetin inhibits the reaction [Tetradecanoylphorbol Acetate results in increased expression of MMP9 mRNA] (PMID 28731287)
- tricetin results in increased expression of and affects the localization of NFE2L2 protein (PMID 31176653)
- tricetin inhibits the reaction [Oxidopamine results in increased expression of PARP1 protein] (PMID 31176653)

Effects on cell and tissue processes:
- tricetin results in decreased activation of protein kinase B activity, in Bone and Bones, Cell Line, Tumor (PMID 27860196)
- tricetin inhibits the reaction [Oxidopamine results in increased apoptotic process], in Neurons, Cell Line, Tumor (PMID 31176653)
- BMP6 protein inhibits the reaction [tricetin results in decreased cell migration], in Retinal Pigment Epithelium, Cell Line (PMID 38654487)
- SB 203580 promotes the reaction [tricetin results in decreased cell migration], in Retinal Pigment Epithelium, Cell Line (PMID 38654487)
- tricetin inhibits the reaction [Tetradecanoylphorbol Acetate results in increased cell migration], in Tongue, Cell Line, Tumor (PMID 28731287)
- tricetin inhibits the reaction [Tetradecanoylphorbol Acetate results in increased cell migration], in Mouth, Cell Line, Tumor (PMID 28731287)
- tricetin results in decreased cell migration, in Retinal Pigment Epithelium, Cell Line (PMID 38654487)
- tin protoporphyrin IX inhibits the reaction [tricetin inhibits the reaction [Oxidopamine results in decreased cellular metabolic process]], in Neurons, Cell Line, Tumor (PMID 31176653)
- tricetin inhibits the reaction [Oxidopamine results in decreased cellular metabolic process], in Neurons, Cell Line, Tumor (PMID 31176653)
- tricetin inhibits the reaction [[Oxidopamine results in decreased glutathione biosynthetic process] which results in decreased secretion of Glutathione], in Neurons, Cell Line, Tumor (PMID 31176653)
- tricetin inhibits the reaction [Oxidopamine results in increased mitochondrial depolarization], in Neurons, Cell Line, Tumor, Mitochondria (PMID 31176653)
- tricetin results in decreased positive regulation of cell migration, in Bone and Bones, Cell Line, Tumor (PMID 27860196)
- tricetin results in decreased positive regulation of p38MAPK cascade, in Bone and Bones, Cell Line, Tumor (PMID 27860196)
- tricetin affects protein import into nucleus, in Neurons, Cell Line, Tumor (PMID 31176653)
- [tricetin affects protein import into nucleus] which results in increased import of NFE2L2 protein, in Neurons, Cell Line, Tumor (PMID 31176653)
- tricetin inhibits the reaction [Oxidopamine results in increased reactive oxygen species biosynthetic process], in Neurons, Cell Line, Tumor, Intracellular Space (PMID 31176653)
- tricetin results in decreased wound healing, spreading of cells, in Retinal Pigment Epithelium, Cell Line (PMID 38654487)
